EC 1.2.1.3, aldehyde dehydrogenase (NAD+) (SABIO-RK enzyme)
Other names: aldehyde:NAD+ oxidoreductase; CoA-independent aldehyde dehydrogenase; m-methylbenzaldehyde dehydrogenase; NAD-aldehyde dehydrogenase; NAD-dependent 4-hydroxynonenal dehydrogenase; NAD-dependent aldehyde dehydrogenase; NAD-linked aldehyde dehydrogenase; propionaldehyde dehydrogenase; aldehyde dehydrogenase (NAD)
Class: Oxidoreductases > Acting on the aldehyde or oxo group of donors > With NAD(+) or NADP(+) as acceptor

Reactions measured:
- NAD+ + H2O + Aldehyde <-> NADH + H+ + Acid
- NAD+ + H2O + Glycolaldehyde <-> NADH + H+ + Glycolate
- H2O + NADP+ + Acetaldehyde <-> H+ + NADPH + Acetate
- NAD+ + H2O + Acetaldehyde <-> NADH + H+ + Acetate
- NAD+ + H2O + Aldehyde <-> NADH + H+ + Carboxylate
- NAD+ + H2O + Formaldehyde <-> NADH + H+ + Formate
- NAD+ + H2O + Aldehyde <-> NADH + H+ + Fatty acid
- NAD+ + 2 H2O + (S)-1-Pyrroline-5-carboxylate <-> NADH + H+ + L-Glutamate
- NAD+ + H2O + Succinate semialdehyde <-> NADH + H+ + Succinate
- NAD+ + H2O + 3-Aminopropanal <-> NADH + H+ + beta-Alanine
- NAD+ + H2O + Benzaldehyde <-> NADH + H+ + Benzoate
- H2O + NADP+ + Benzaldehyde <-> H+ + NADPH + Benzoate
- NAD+ + H2O + 16-Hexadecanal <-> NADH + H+ + Palmitate
- NAD+ + H2O + D-Glyceraldehyde <-> NADH + H+ + D-Glycerate
- H2O + NADP+ + 4-Aminobutanal <-> H+ + NADPH + 4-Aminobutanoate
- NAD+ + H2O + Phenylacetaldehyde <-> NADH + H+ + Phenylacetic acid
- NAD+ + H2O + 4-Aminobutanal <-> NADH + H+ + 4-Aminobutanoate
- NAD+ + H2O + Betaine aldehyde <-> NADH + H+ + Betaine
- NAD+ + H2O + Indole-3-acetaldehyde <-> NADH + H+ + Indole-3-acetate
- NAD+ + H2O + 2-Propyn-1-al <-> NADH + H+ + Propynoate
- NAD+ + 2 H2O + D-Glucurono-3,6-lactone <-> NADH + H+ + D-Glucarate
- NAD+ + H2O + 4-Trimethylammoniobutanal <-> NADH + H+ + 4-Trimethylammoniobutanoate
- NAD+ + H2O + 3,4-Dihydroxyphenylacetaldehyde <-> NADH + H+ + 3,4-Dihydroxyphenylacetate
- NAD+ + H2O + (S)-Methylmalonate semialdehyde <-> NADH + H+ + Methylmalonate
- NAD+ + H2O + Imidazole-4-acetaldehyde <-> NADH + H+ + Imidazole-4-acetate
- NAD+ + H2O + 3alpha,7alpha-Dihydroxy-5beta-cholestan-26-al <-> NADH + H+ + 3alpha,7alpha-Dihydroxy-5beta-cholestanate
- NAD+ + H2O + 5-Hydroxyindoleacetaldehyde <-> NADH + H+ + 5-Hydroxyindoleacetate
- NAD+ + H2O + N4-Acetylaminobutanal <-> NADH + H+ + 4-Acetamidobutanoate
- NAD+ + H2O + 3-Butyn-1-al <-> NADH + H+ + 3-Butynoate
- NAD+ + H2O + Chloroacetaldehyde <-> NADH + H+ + Chloroacetic acid
- NAD+ + H2O + Perillyl aldehyde <-> NADH + H+ + Perillic acid
- NAD+ + H2O + Butanal <-> NADH + H+ + Butanoate
- NAD+ + H2O + 1-Octanal <-> NADH + H+ + Octanoate
- NAD+ + H2O + Decanal <-> NADH + H+ + Decanoate
- NAD+ + H2O + Hexanal <-> NADH + H+ + Hexanoate
- NAD+ + H2O + Glutaral <-> NADH + H+ + 5-Oxopentanoate
- NAD+ + H2O + Dodecanal <-> NADH + H+ + Dodecanoate
- NAD+ + H2O + 2,4-Dinitrobenzaldehyde <-> NADH + H+ + 2,4-Dinitrobenzoate
- NAD+ + H2O + 2-Naphthaldehyde <-> NADH + H+ + 2-Naphthoic acid
- NAD+ + H2O + 2-quinolinone-4-carboxaldehyde <-> NADH + H+ + 2-quinolinone-4-carboxylate
- NAD+ + H2O + Veratraldehyde <-> NADH + H+ + 3,4-Dimethoxybenzoate
- NAD+ + H2O + 3-Pyridinecarboxaldehyde <-> NADH + H+ + Nicotinate
- NAD+ + H2O + 4-Methoxy-1-naphthaldehyde <-> NADH + H+ + 4-Methoxy-1-naphtacetate
- NAD+ + H2O + 5-Bromo-1-naphthaldehyde <-> NADH + H+ + 5-Bromo-1-naphthoate
- NAD+ + H2O + 5-Methoxyindole-3-carboxaldehyde <-> NADH + H+ + 5-Methoxyindolecarboxylate
- NAD+ + H2O + 5-Nitro-1-naphthaldehyde <-> NADH + H+ + 5-Nitro-1-naphthoate
- NAD+ + H2O + 6,7-Dimethoxycoumarin-4-carboxaldehyde <-> NADH + H+ + 6,7-Dimethoxycoumarin-4-carboxylate
- NAD+ + H2O + 6-(dimethylamino)-2-naphthaldehyde <-> NADH + H+ + 6-(dimethylamino)-2-naphthoate
- NAD+ + H2O + 6-Methoxy-2-quinolinone-4-carboxaldehyde <-> NADH + H+ + 6-Methoxy-2-quinolinone-4-carboxylate
- NAD+ + H2O + 7-(dimethylamino)coumarin-4-carboxaldehyde <-> NADH + H+ + 7-(dimethylamino)coumarin-4-carboxylate
- NAD+ + H2O + 7-Acetoxycoumarin-4-carboxaldehyde <-> NADH + H+ + 7-Acetoxycoumarin-4-carboxylate
- NAD+ + H2O + 7-Hydroxycoumarin-4-carboxaldehyde <-> NADH + H+ + 7-Hydroxycoumarin-4-carboxylate
- NAD+ + H2O + 7-Methoxy-2-quinolinone-4-carboxaldehyde <-> NADH + H+ + 7-Methoxy-2-quinolinone-4-carboxylate
- NAD+ + H2O + 7-Methoxycoumarin-4-carboxaldehyde <-> NADH + H+ + 7-Methoxycoumarin-4-carboxylate
- NAD+ + H2O + Fluorene-2-carboxaldehyde <-> NADH + H+ + Fluorene-2-carboxylate
- NAD+ + H2O + Cinnamaldehyde <-> NADH + H+ + Cinnamic acid
- NAD+ + H2O + Heptanal <-> NADH + H+ + Heptanoate
- NAD+ + H2O + Hydrocinnamaldehyde <-> NADH + H+ + Phenylpropanoate
- NAD+ + H2O + Glyceraldehyde <-> NADH + H+ + Glycerate
- NAD+ + H2O + Pentanal <-> NADH + H+ + Pentanoate
- NAD+ + H2O + Phenanthrene-9-carboxaldehyde <-> NADH + H+ + Phenanthrene-9-carboxylate
- H2O + NADP+ + Propanal <-> H+ + NADPH + Propanoate
- NAD+ + H2O + Quinoline-3-carboxaldehyde <-> NADH + H+ + Quinoline-3-carboxylate
- NAD+ + H2O + Quinoline-4-carboxaldehyde <-> NADH + H+ + 4-Quinolinecarboxylic acid
- NAD+ + H2O + alpha-Phenylpropionaldehyde <-> NADH + H+ + alpha-Phenylpropionate
- NAD+ + H2O + 3-Hydroxybenzaldehyde <-> NADH + H+ + 3-Hydroxybenzoate
- NAD+ + H2O + 3-Methoxybenzaldehyde <-> NADH + H+ + m-Methoxybenzoate
- NAD+ + H2O + m-Methylbenzaldehyde <-> NADH + H+ + m-Methylbenzoate
- NAD+ + H2O + Salicylaldehyde <-> NADH + H+ + Salicylate
- NAD+ + H2O + 2-Methoxybenzaldehyde <-> NADH + H+ + o-Methoxybenzoate
- NAD+ + H2O + o-Methylbenzaldehyde <-> NADH + H+ + o-Toluate
- NAD+ + H2O + o-Nitrobenzaldehyde <-> NADH + H+ + o-Nitrobenzoate
- NAD+ + H2O + p-(dimethylamino)benzaldehyde <-> NADH + H+ + p-(dimethylamino)benzoate
- NAD+ + H2O + p-(dimethylamino)cinnamaldehyde <-> NADH + H+ + p-(dimethylamino)cinnamate
- NAD+ + H2O + 4-Methoxybenzaldehyde <-> NADH + H+ + 4-Methoxybenzoate
- NAD+ + H2O + p-Tolualdehyde <-> NADH + H+ + Toluate
- NAD+ + H2O + p-Nitrobenzaldehyde <-> NADH + H+ + p-Nitrobenzoate
- NAD+ + H2O + p-Nitrocinnamaldehyde <-> NADH + H+ + p-Nitrocinnamate
- NAD+ + H2O + trans-Cinnamaldehyde <-> NADH + H+ + trans-Cinnamate
- 2 NAD+ + 2 H2O + Malondialdehyde <-> 2 NADH + H+ + Malonate
- NAD+ + H2O + 4-Hydroxy-2-nonenal <-> NADH + H+ + 4-Hydroxy-2-nonenoic acid
- H2O + p-Nitrophenyl acetate <-> Acetate + p-Nitrophenol
- H2O + p-Nitrophenyl propionate <-> Propanoate + p-Nitrophenol
- NAD+ + H2O + Propanal <-> NADH + H+ + Propanoate
- H2O + NADP+ + 20-CHO-Leukotriene B4 <-> H+ + NADPH + 20-COOH-Leukotriene B4
- NAD+ + H2O + 20-CHO-6-trans-12-epi-Leukotriene B4 <-> NADH + H+ + 20-COOH-6-trans-12-epi-Leukotriene B4
- NAD+ + H2O + Citral <-> NADH + H+ + 3,7-Dimethylocta-2,6-dienoic acid
- NAD+ + H2O + Geranial <-> NADH + H+ + (2E)-3,7-Dimethylocta-2,6-dienoic acid
- NAD+ + H2O + 20-CHO-Leukotriene B4 <-> NADH + H+ + 20-COOH-Leukotriene B4
- NAD+ + H2O + cis-Citral <-> NADH + H+ + (2Z)-3,7-Dimethylocta-2,6-dienoic acid
- H2O + Propanal + 3-Acetylpyridine-adenine dinucleotide <-> H+ + Propanoate + Reduced 3-acetylpyridine-adenine dinucleotide
- NAD+ + H2O + 4-Carboxybenzaldehyde <-> NADH + H+ + Terephthalate
- H2O + Deamino-NAD+ + Propanal <-> H+ + Propanoate + Deamino-NADH
- NAD+ + H2O + 3-Methylbutanal <-> NADH + H+ + Isovaleric acid
- NAD+ + H2O + L-Glyceraldehyde <-> NADH + H+ + L-Glycerate
- NAD+ + H2O + 3,4-Dihydroxyphenylglycolaldehyde <-> NADH + H+ + 3,4-Dihydroxyphenylglycolate
- H2O + p-(dimethylamino)cinnamoylimidazole <-> Imidazole + p-(dimethylamino)cinnamate
- NAD+ + H2O + Glyceraldehyde 3-phosphate <-> Glycerate 3-phosphate + NADH + H+
- NAD+ + H2O + Glutathione-4-oxonon-2-enal <-> NADH + H+ + Glutathione-4-oxonon-2-enoic acid
- NAD+ + H2O + 4-Guanidinobutanal <-> NADH + H+ + 4-Guanidinobutanoate
- NAD+ + H2O + 5-Aminopentanal <-> NADH + H+ + 5-Aminopentanoate
- NAD+ + H2O + N-(3-Propanal)-1,4-diaminobutane <-> NADH + H+ + Carboxyethyl putrescine
- NAD+ + H2O + N-(3-Aminopropyl)-N'-(3-propanal)-1,4-diaminobutane <-> NADH + H+ + Carboxyethyl spermidine
- NAD+ + H2O + N,N'-Bis(3-propanal)-1,4-diaminobutane <-> NADH + H+ + N-(3-Propanal)-N'-(3-propanoyl)-1,4-diaminobutane
- NAD+ + H2O + 5-Imidazoleacetaldehyde <-> NADH + H+ + 5-Imidazoleacetate
- NAD+ + H2O + Acrolein <-> NADH + H+ + Acrylate
- NAD+ + H2O + all-trans-Retinal <-> NADH + H+ + Retinoate
- NAD+ + H2O + D-Lactaldehyde <-> NADH + H+ + D-Lactate
- NAD+ + H2O + L-Lactaldehyde <-> NADH + H+ + L-Lactate
- NAD+ + H2O + 2,5-Dioxopentanoate <-> NADH + H+ + 2-Oxoglutarate
- H2O + NADP+ + 2,5-Dioxopentanoate <-> H+ + NADPH + 2-Oxoglutarate
- H2O + NADP+ + Butanal <-> H+ + NADPH + Butanoate
- H2O + NADP+ + Pentanal <-> H+ + NADPH + Pentanoate
- H2O + NADP+ + Hexanal <-> H+ + NADPH + Hexanoate
- H2O + NADP+ + Heptanal <-> H+ + NADPH + Heptanoate
- H2O + NADP+ + 1-Octanal <-> H+ + NADPH + Octanoate
- NAD+ + H2O + 9-cis-Retinal <-> NADH + H+ + Retinoate
- NAD+ + H2O + Nonanal <-> NADH + H+ + Nonanoate
- NAD+ + H2O + trans-2-Nonenal <-> NADH + H+ + trans-2-Nonenoic acid
- 2 NAD+ + 4 ALDH <-> Enzyme-ligand complex
- 2 NAD+ + 2 ALDH <-> Enzyme-ligand complex
- 2 NADH + 4 ALDH <-> Enzyme-ligand complex
- 4 NADH + 4 ALDH <-> Enzyme-ligand complex
- 2 1,N6-etheno-NAD+ + 4 ALDH <-> Enzyme-ligand complex
- 4 1,N6-etheno-NAD+ + 4 ALDH <-> Enzyme-ligand complex
- NAD+ + 1-Propanol <-> NADH + H+ + Propanal
- NAD+ + Acetoin <-> NADH + H+ + Dimethylglyoxal
- H+ + NADPH + Dimethylglyoxal <-> NADP+ + Acetoin
- NAD+ + H2O + 4-(Dimethylamino)butanal <-> NADH + 4-(Dimethylamino)butyrate
- NAD+ + H2O + trans-2-Hexenal <-> NADH + H+ + trans-2-Hexenoic acid
- NAD+ + H2O + N,N,N-Trimethyl-3-aminopropionaldehyde <-> NADH + Beta-alanine betaine
- NAD+ + ALDH9A1 <-> Enzyme-ligand complex